EC 1.13.11.66: hydroquinone 1,2-dioxygenase (BRENDA) (part 1 of 2)
Reaction: benzene-1,4-diol + O2 = (2Z,4E)-4-hydroxy-6-oxohexa-2,4-dienoate
Class: Oxidoreductases > Acting on single donors with incorporation of molecular oxygen (oxygenases) > With incorporation of two atoms of oxygen
Synonyms: HQDO, hydroquinone 1,2-dioxygenase, hydroquinone dioxygenase, LinE, mnpC, PcpA, PdcDE, PnpC1, PnpC2, PnpCD, two-subunit hydroquinone 1,2-dioxygenase, type II HQDO, YaiA
KEGG pathways: Chlorocyclohexane and chlorobenzene degradation; Microbial metabolism in diverse environments
MetaCyc pathways: 2,4,5-trichlorophenoxyacetate degradation; 4-aminophenol degradation; 4-hydroxyacetophenone degradation; 4-nitrophenol degradation I; 4-nitrophenol degradation II; gamma-resorcylate degradation I; gamma-resorcylate degradation II; pentachlorophenol degradation; pinoresinol degradation; resorcinol degradation

Protein in Sphingobium chlorophenolicum: pcpA (Q9ZBB0) (ATCC 39723) [Xun 1999]; ATCC 39723 [Xu 1999]; pcpA (Q9ZBB0) [Machonkin 2011, Machonkin 2010]
Substrates and products in Sphingobium chlorophenolicum: 2,6-dichloro-p-hydroquinone + O2 -> 2-chloromaleylacetate + Cl- [Xun 1999]; no substrates: 2,5-dichloro-p-hydroquinone, 6-chlorohydroxyquinol, hydroxyquinol, 2-chloro-p-hydroquinone, catechol, and 4-fluorocatechol [Xun 1999]; 2,6-dichlorohydroquinone + O2 -> ? (product: 0.5-0.6 equiv. of chloride is released during turnover of substrate) [Xu 1999]; 2,6-dibromohydroquinone + O2 -> 2-bromomaleylacetate + Br- [Machonkin 2011]; 2,6-dichlorohydroquinone + O2 -> 2-chloromaleylacetate + Cl- (complete conversion of substrate) [Machonkin 2011]; 2,6-dimethylhydroquinone + O2 -> 2-methylmaleylacetone + ? [Machonkin 2011]; 2-chloro-6-methylhydroquinone -> ? (product: complete conversion of substrate, yields a mixture of 1,2- and 1,6-cleavage products. The two modes of cleavage have different Km values for oxygen, consistent with a mechanism in which the substrate binds in two catalytically productive orientations) [Machonkin 2011]; bromohydroquinone + O2 -> maleylacetate + Br- [Machonkin 2011]; chlorohydroquinone + O2 -> maleylacetate + Cl- [Machonkin 2011]; methylhydroquinone + O2 -> maleylacetone + ? [Machonkin 2011]; exhibits a high degree of substrate specificity for 2,6-disubstituted hydroquinones, with halogens greatly preferred at those positions. The asymmetric substrate 2-chloro-6-methylhydroquinone yields a mixture of 87% 1,2-cleavage and 13% 1,6-cleavage products with different Km values for oxygen, consistent with a mechanism in which the substrate binds in two catalytically productive orientations. Monosubstituted hydroquinones show a limited amount of ring cleavage but rapidly inactivate the enzyme in an O2-dependent fashion, suggesting that oxidation of the Fe(II) may be the cause [Machonkin 2011]
Metals and ions in Sphingobium chlorophenolicum: Iron (Fe2+ is absolutely required, Km value 0.0046 mM) [Xun 1999]; Iron (Fe2+ is required) [Xu 1999]; Fe3+, Mn2+, Cu+, Cu2+ do not support enzyme activity [Xu 1999]; Iron (the residues ligating the Fe(II) are H11, H227, and E276) [Machonkin 2010]
Inhibitors (-) in Sphingobium chlorophenolicum: 2,6-dibromophenol (competitive) [Machonkin 2011]; 3-bromocatechol (inactivation) [Machonkin 2011]; ortho-disubstituted phenols [Machonkin 2011]
KM in Sphingobium chlorophenolicum: 0.0135 mM for 2,6-dichloro-p-hydroquinone (pH 6.7, 22°C) [Xun 1999]; 0.0013 mM for 2,6-dibromohydroquinone (pH 7.0, 23°C) [Machonkin 2011]; 0.0032 mM for 2,6-dichlorohydroquinone (pH 7.0, 23°C) [Machonkin 2011]; 0.0044 mM for 2-chloro-6-methylhydroquinone (pH 7.0, 23°C) [Machonkin 2011]; 0.0085 mM for bromohydroquinone (pH 7.0, 23°C) [Machonkin 2011]; 0.01 mM for chlorohydroquinone (pH 7.0, 23°C) [Machonkin 2011]; 0.021 mM for O2 (cosubstrate 2-chloro-6-methylhydroquinone, 1,2-cleavage, pH 7.0, 23°C) [Machonkin 2011]; 0.041 mM for methylhydroquinone (pH 7.0, 23°C) [Machonkin 2011]; 0.055 mM for 2,6-dimethylhydroquinone (pH 7.0, 23°C) [Machonkin 2011]; 0.07 mM for O2 (cosubstrate 2,6-dimethylhydroquinone, pH 7.0, 23°C) [Machonkin 2011]; 0.12 mM for O2 (cosubstrate 2,6-dibromohydroquinone, pH 7.0, 23°C) [Machonkin 2011]; 0.19 mM for O2 (cosubstrate 2,6-dichlorohydroquinone, pH 7.0, 23°C) [Machonkin 2011]; 0.26 mM for O2 (cosubstrate 2-chloro-6-methylhydroquinone, 1,6-cleavage, pH 7.0, 23°C) [Machonkin 2011]
kcat in Sphingobium chlorophenolicum: 2.1 s-1 for 2,6-dichloro-p-hydroquinone (pH 6.7, 22°C) [Xun 1999]; 1.25 s-1 for 2,6-dimethylhydroquinone (pH 7.0, 23°C) [Machonkin 2011]; 1.4 s-1 for O2 (cosubstrate 2,6-dimethylhydroquinone, pH 7.0, 23°C) [Machonkin 2011]; 1.6 s-1 for O2 (cosubstrate 2-chloro-6-methylhydroquinone, 1,2-cleavage, pH 7.0, 23°C) [Machonkin 2011]; 1.61 s-1 for 2,6-dibromohydroquinone (pH 7.0, 23°C) [Machonkin 2011]; 1.8 s-1 for O2 (cosubstrate 2-chloro-6-methylhydroquinone, 1,6-cleavage, pH 7.0, 23°C) [Machonkin 2011]; 2.2 s-1 for O2 (cosubstrate 2,6-dibromohydroquinone, pH 7.0, 23°C) [Machonkin 2011]; 2.41 s-1 for 2-chloro-6-methylhydroquinone (pH 7.0, 23°C) [Machonkin 2011]; 3.05 s-1 for 2,6-dichlorohydroquinone (pH 7.0, 23°C) [Machonkin 2011]; 4.8 s-1 for O2 (cosubstrate 2,6-dichlorohydroquinone, pH 7.0, 23°C) [Machonkin 2011]
kcat/KM in Sphingobium chlorophenolicum: 0.7 mM-1 s-1 for O2 (cosubstrate 2-chloro-6-methylhydroquinone, 1,6-cleavage, pH 7.0, 23°C) [Machonkin 2011]; 7 mM-1 s-1 for O2 (cosubstrate 2-chloro-6-methylhydroquinone, 1,2-cleavage, pH 7.0, 23°C) [Machonkin 2011]; 19 mM-1 s-1 for O2 (cosubstrate 2,6-dibromohydroquinone, pH 7.0, 23°C) [Machonkin 2011]; 20 mM-1 s-1 for O2 (cosubstrate 2,6-dimethylhydroquinone, pH 7.0, 23°C) [Machonkin 2011]; 23 mM-1 s-1 for 2,6-dimethylhydroquinone (pH 7.0, 23°C) [Machonkin 2011]; 26 mM-1 s-1 for O2 (cosubstrate 2,6-dichlorohydroquinone, pH 7.0, 23°C) [Machonkin 2011]; 540 mM-1 s-1 for 2-chloro-6-methylhydroquinone (pH 7.0, 23°C) [Machonkin 2011]; 1000 mM-1 s-1 for 2,6-dichlorohydroquinone (pH 7.0, 23°C) [Machonkin 2011]; 1200 mM-1 s-1 for 2,6-dibromohydroquinone (pH 7.0, 23°C) [Machonkin 2011]
Variants in Sphingobium chlorophenolicum: E276A (less than 6% of wild-type activity) [Machonkin 2010]; H11A (less than 6% of wild-type activity) [Machonkin 2010]; H159A (67% of wild-type activity) [Machonkin 2010]; H227A (less than 6% of wild-type activity) [Machonkin 2010]; Y266F (about 6% of wild-type activity) [Machonkin 2010]
Subunits in Sphingobium chlorophenolicum: x * 36522, electrospray LC-MS [Xu 1999]
Molecular weight in Sphingobium chlorophenolicum: 36522 Da (x * 36522, electrospray LC-MS) [Xu 1999]
pH optimum in Sphingobium chlorophenolicum: 6.7 (optimal in 20 mM potassium phosphate buffer) [Xun 1999]
pH range in Sphingobium chlorophenolicum: 6.3-8 [Xun 1999]
Crystal structure in Sphingobium chlorophenolicum: generation of a homology model, based on zinc protein PDB entry 1ZSW, which predicts that the tertiary structure of the enzyme differs significantly from that of the extradiol dioxygenases, and that the residues ligating the Fe(II) are H11, H227, and E276 [Machonkin 2010]
Cloning in Sphingobium chlorophenolicum: expression in Escherichia coli [Xun 1999, Machonkin 2010]
Names used in Sphingobium chlorophenolicum: PcpA [Xun 1999, Machonkin 2010]

Protein in Sphingomonas sp.: hqdA (F8TW82), hqdB (F8TW83) (hqdA (F8TW82): small subunit; hqdB (F8TW83): large subunit) [Kolvenbach 2011]; hqdA (F8TW82), hqdB (F8TW83) (alpha and beta subunits) [Ferraroni 2017]
Reaction and mechanism in Sphingomonas sp.: benzene-1,4-diol + O2 = (2Z,4E)-4-hydroxy-6-oxohexa-2,4-dienoate (catalytic mechanism, overview) [Ferraroni 2017]
Natural substrates and products in Sphingomonas sp.: benzene-1,4-diol + O2 -> (2Z,4E)-4-hydroxy-6-oxohexa-2,4-dienoate [Ferraroni 2017]
Substrates and products in Sphingomonas sp.: 2-(1-methyl1-octyl)-hydroquinone + O2 -> ? (less than 2% of the activity with hydroquinone) [Kolvenbach 2011]; 2-chlorohydroquinone + O2 -> ? (29% of the activity with hydroquinone) [Kolvenbach 2011]; 2-ethylhydroquinone + O2 -> ? (83% of the activity with hydroquinone) [Kolvenbach 2011]; 2-hexylhydroquinone + O2 -> ? (less than 2% of the activity with hydroquinone) [Kolvenbach 2011]; 2-methoxyhydroquinone + O2 -> ? (59% of the activity with hydroquinone) [Kolvenbach 2011]; 2-methylhydroquinone + O2 -> ? (139% of the activity with hydroquinone) [Kolvenbach 2011]; 2-pentylhydroquinone + O2 -> ? (19% of the activity with hydroquinone) [Kolvenbach 2011]; 2-propylhydroquinone + O2 -> ? (23% of the activity with hydroquinone) [Kolvenbach 2011]; 2-tert-butylhydroquinone + O2 -> ? (5% of the activity with hydroquinone) [Kolvenbach 2011]; hydroquinone + O2 -> 4-hydroxymuconic acid semialdehyde (consumption of an equimolar amount of molecular oxygen) [Kolvenbach 2011]; enzyme catalyzes the ring fission of hydroquinone to 4-hydroxymuconic semialdehyde and the degradation of chlorinated and several alkylated hydroquinones [Kolvenbach 2011]; methylhydroquinone + O2 -> ? (substrate binding structure, overview) [Ferraroni 2017]; hydroquinone 1,2-dioxygenase, a Fe(II) ring cleaving dioxygenase from Sphingomonas sp. strain TTNP3, oxidizes a wide range of hydroquinones to the corresponding 4-hydroxymuconic semialdehydes [Ferraroni 2017]
Metals and ions in Sphingomonas sp.: Iron (1.4 mol of Fe2+ per mol of enzyme) [Kolvenbach 2011]; Fe2+ (required for catalysis, each of the four beta subunits in the asymmetric unit of the enzyme crystal binds one Fe(II) ion. The iron ion in each beta subunit is coordinated to three protein residues, His258, Glu264, and His305 and a water molecule) [Ferraroni 2017]
Inhibitors (-) in Sphingomonas sp.: 3,4-dihydroxybenzoate (0.2 mM, 94% inhibition; 0.2 mM, 94% inhibition) [Kolvenbach 2011]; 4-coumaric acid (0.2 mM, 97% inhibition; 0.2 mM, 97% inhibition) [Kolvenbach 2011]; 4-hydroxybenzoate (0.2 mM, 46% inhibition; 0.2 mM, 46% inhibition) [Kolvenbach 2011]; caffeic acid (0.2 mM, 98% inhibition; 0.2 mM, 98% inhibition) [Kolvenbach 2011]; catechol (0.2 mM, 93% inhibition; 0.2 mM, 93% inhibition) [Kolvenbach 2011]; phenol (0.2 mM, 98% inhibition; 0.2 mM, 98% inhibition) [Kolvenbach 2011]; resorcinol (0.2 mM, 99% inhibition; 0.2 mM, 99% inhibition) [Kolvenbach 2011]; vanillate (0.2 mM, 86% inhibition; 0.2 mM, 86% inhibition) [Kolvenbach 2011]; Vanillyl alcohol (0.2 mM, 62% inhibition; 0.2 mM, 62% inhibition) [Kolvenbach 2011]; 4-hydroxybenzoate (binding structure, overview) [Ferraroni 2017]; 4-nitrophenol (binding structure, overview) [Ferraroni 2017]
KM in Sphingomonas sp.: 0.0022 mM for hydroquinone (pH 7.0, 25°C) [Kolvenbach 2011]
kcat in Sphingomonas sp.: 13.5 s-1 for hydroquinone (pH 7.0, 25°C) [Kolvenbach 2011]
kcat/KM in Sphingomonas sp.: 6136 mM-1 s-1 for hydroquinone (pH 7.0, 25°C) [Kolvenbach 2011]
Specific activity in Sphingomonas sp.: 6.1 µmol/min/mg (pH 7.0, 25°C) [Kolvenbach 2011]
Function in Sphingomonas sp.: active site structure analysis, apo or with bound substrate methylhydroquinone, overview [Ferraroni 2017]
Subunits in Sphingomonas sp.: tetramer (2 * 38000, large subunit, + 2 * 19000, small subunit) [Kolvenbach 2011]; heterotetramer (2 * 19000, subunit alpha, + 2 * 38000, subunit beta) [Ferraroni 2017]; both subunits alpha and beta fold as a cupin, but that of the small alpha subunit lacks a competent metal binding pocket. Two tetramers are present in the asymmetric unit of the enzyme crystals [Ferraroni 2017]
Molecular weight in Sphingomonas sp.: 19000 Da (2 * 38000, large subunit, + 2 * 19000, small subunit) [Kolvenbach 2011]; 38000 Da (2 * 38000, large subunit, + 2 * 19000, small subunit) [Kolvenbach 2011]; 120000 Da (gel filtration) [Kolvenbach 2011]
pH optimum in Sphingomonas sp.: 7 (assay at) [Ferraroni 2017]
pH range in Sphingomonas sp.: 7-8 [Kolvenbach 2011]
Temperature optimum in Sphingomonas sp.: 25 °C (assay at) [Ferraroni 2017]
Crystal structure in Sphingomonas sp.: purified enzyme free or in complex with substrate methylhydroquinone under anaerobic conditions, or with inhibitors 4-hydroxybenzoate and 4-nitrophenol, sitting drop vapor diffusion method, mixing of 0.001 ml of 8 mg/ml protein in 25 mM Tris, pH 7.0, 5 mM NaCl, and 0.5 mM ligand, with 0.001 ml of reservoir solution containing 14% PEG 3350, 0.35 M MgCl2, and 0.1 M MES, pH 6.5, 4°C, 1 day, the structure of the free enzyme is obtained by soaking the crystals in a stabilizing solution containing 16% PEG 3350, 0.35 M MgCl2, and 0.1 M MES, pH 6.5, for two days, changing the solution three times, in order to remove the ligands, X-ray diffraction structure determination and analysis at 1.90-2.40 resolution, molecular replacement using the coordinates of PnpCD structure from Pseudomonas sp. strain WBC-3, PDB ID 4ZXA as template, modeling [Ferraroni 2017]
Names used in Sphingomonas sp.: HQDO [Ferraroni 2017]; type II HQDO [Ferraroni 2017]

Protein in Pseudomonas sp.: studied in [Zhang 2012]; C1I210, C1I209 (beta- and alpha-subunit) [Liu 2015]
Natural substrates and products in Pseudomonas sp.: 4-nitrophenol + O2 -> ? [Liu 2015]; benzene-1,4-diol + O2 -> (2Z,4E)-4-hydroxy-6-oxohexa-2,4-dienoate [Liu 2015]
Substrates and products in Pseudomonas sp.: hydroquinone + O2 -> 4-hydroxymuconic acid semialdehyde [Zhang 2012]
Metals and ions in Pseudomonas sp.: Fe2+ (a Fe2+-dependent dioxygenase, selectively utilizes Fe2+for its catalytic reaction. Four residues of enzyme PnpD, His256, Asn258, Glu262, and His303, coordinate the iron ion) [Liu 2015]; Fe3+ (binding structure, overview) [Liu 2015]; Fe3+, Mn2+, Co2+, Ni2+, Cu2+, and Cd2+ cannot substitute for Fe2+ [Liu 2015]
Function in Pseudomonas sp.: metabolism (the two-subunit hydroquinone 1,2-dioxygenase PnpCD is the ring cleavage enzyme in para-nitrophenol catabolism) [Liu 2015]; the PnpCD structure contains a pseudo cupin and a iron metallocenter in the catalytic PnpD, which adds to understanding of the ring cleavage mechanism of dioxygenases, structure analysis, overview [Liu 2015]; physiological function (hydroquinone 1,2-dioxygenase PnpCD is the key enzyme in the hydroquinone pathway of para-nitrophenol degradation, catalyzes the ring cleavage of hydroquinone to gamma-hydroxymuconic semialdehyde) [Liu 2015]
Variants in Pseudomonas sp.: E248Q (site-directed mutagenesis, the mutation results in complete loss of enzyme activity) [Liu 2015]; F264A (site-directed mutagenesis, the mutation results in almost complete loss of enzyme activity) [Liu 2015]; F79A (site-directed mutagenesis, the mutation results in almost complete loss of enzyme activity) [Liu 2015]; L252A (site-directed mutagenesis, the mutation results in a 70% loss of enzyme activity) [Liu 2015]; L313A (site-directed mutagenesis, the mutation results in almost complete loss of enzyme activity) [Liu 2015]; V315A (site-directed mutagenesis, the mutation results in a 50% loss of enzyme activity) [Liu 2015]; W230A (site-directed mutagenesis, the mutation results in a 70% loss of enzyme activity) [Liu 2015]; W273a (site-directed mutagenesis, the mutation results in almost complete loss of enzyme activity) [Liu 2015]; W76A (site-directed mutagenesis, the mutation results in almost complete loss of enzyme activity) [Liu 2015]
Subunits in Pseudomonas sp.: heterotetramer (2 * 38300, subunit alpha, + 2 * 18000, subunit beta) [Liu 2015]; the PnpCD structure contains a pseudo cupin and an iron metallocenter in the catalytic PnpD. Both the PnpC and the C-terminal domains of PnpD comprise a conserved cupin fold, whereas PnpC cannot form a competent metal binding pocket as can PnpD cupin, structure analysis, overview [Liu 2015]
Molecular weight in Pseudomonas sp.: 18000 Da (SDS-PAGE) [Zhang 2012]
pH optimum in Pseudomonas sp.: 6 [Zhang 2012]; 7 (assay at) [Liu 2015]
pH range in Pseudomonas sp.: 3-10 [Zhang 2012]
Temperature optimum in Pseudomonas sp.: 40 °C [Zhang 2012]; 25 °C (assay at) [Liu 2015]
Temperature range in Pseudomonas sp.: 20-70 °C [Zhang 2012]
pH stability in Pseudomonas sp.: 3 (20% activity after 30 min at pH 3.0) [Zhang 2012]; 10 (60% activity after 30 min at pH 10.0) [Zhang 2012]
Thermal stability in Pseudomonas sp.: 60 °C (the purified enzyme retains 35% activity after 20 min at 60°C) [Zhang 2012]
Crystal structure in Pseudomonas sp.: purified full-length or proteolytically truncated PnpCD in apo form and in complex with Fe3+ or substrate analogue hydroxybenzonitrile and Cd2+, i.e. apo-PnpCD, PnpCD-Fe3+, and PnpCD-Cd2+-HBN, sitting-drop vapor diffusion method, 15-20 mg/ml protein in 10mM Tris-HCl, pH 8.0, and 100 mM NaCl, is mixed with reservoir solution containing 0.2 M sodium thiocyanate, 20% w/v PEG 3350, 20°C, method optimization, X-ray diffraction structure determination and analysis [Liu 2015]
Cloning in Pseudomonas sp.: expressed in Escherichia coli as His-tagged fusion proteins [Zhang 2012]; genes pnpCD, recombinant expression of His-tagged enzyme in Escherichia coli strain BL21(DE3) [Liu 2015]
Purification in Pseudomonas sp.: using Ni-NTA chromatography [Zhang 2012]; recombinant His-tagged enzyme from Escherichia coli strain BL21(DE3) by nickel affinity chromatography and gel filtration [Liu 2015]
Names used in Pseudomonas sp.: hydroquinone 1,2-dioxygenase [Zhang 2012]; PdcDE [Zhang 2012]; PnpCD [Liu 2015]; two-subunit hydroquinone 1,2-dioxygenase [Liu 2015]

Protein in Pseudomonas fluorescens: studied in [Moonen 2008]
Substrates and products in Pseudomonas fluorescens: 2,3-difluorohydroquinone + O2 -> ? (80% of the activity with hydroquinone) [Moonen 2008]; 2,5-difluorohydroquinone + O2 -> ? (75% of the activity with hydroquinone) [Moonen 2008]; 3,5-difluorohydroquinone + O2 -> ? (90% of the activity with hydroquinone) [Moonen 2008]; bromohydroquinone + O2 -> ? (30% of the activity with hydroquinone) [Moonen 2008]; chlorohydroquinone + O2 -> ? (70% of the activity with hydroquinone) [Moonen 2008]; hydroquinone + O2 -> 4-hydroxymuconic semialdehyde [Moonen 2008]; methoxyhydroquinone + O2 -> ? (50% of the activity with hydroquinone) [Moonen 2008]; methylhydroquinone + O2 -> ? (120% of the activity with hydroquinone) [Moonen 2008]; no substrate: tetrafluorohydroquinone, 1,2,4-trihydroxybenzene, gentisate, catechol, resorcinol, pyrogallol, and phenol [Moonen 2008]
Metals and ions in Pseudomonas fluorescens: Iron (10fold activation by Fe2+, each subunit binds one molecule of 4-hydroxybenzoate and one molecule of iron) [Moonen 2008]
Activators (+) in Pseudomonas fluorescens: ligandation with 4-hydroxybenzoate prevents the enzyme from irreversible inactivation [Moonen 2008]
Inhibitors (-) in Pseudomonas fluorescens: 2,2'-dipyridyl (inactivation) [Moonen 2008]; 4-hydroxybenzoate (competitive with hydroquinone) [Moonen 2008]; 4-Hydroxybenzonitrile (0.2 mM, no residual activity) [Moonen 2008]; 4-hydroxycinnamate (0.2 mM, no residual activity) [Moonen 2008]; 4-nitrophenol (0.2 mM, no residual activity) [Moonen 2008]; bromohydroquinone (substrate inhibition) [Moonen 2008]; chlorohydroquinone (substrate inhibition) [Moonen 2008]; hydrogen peroxide (inactivation) [Moonen 2008]; Hydroxyhydroquinone (0.2 mM, 9% residual activity) [Moonen 2008]; methoxyhydroquinone (strong substrtae inhibition) [Moonen 2008]; weak or no inhibition: 2-hydroxy-, 3-hydroxy-, 2,3-dihydroxy-, 2,5-dihydroxy-, 2,6-dihydroxy-, 3,4-dihydroxy-, 3,4,5-trihydroxy-, 3-chloro-4-hydroxy-, tetrafluoro-4-hydroxy-, 3-amino-4-hydroxy-, 4-hydroxy-3-methoxy-, 4-amino- and methyl 4-hydroxybenzoate; 6-hydroxynicotinate, 4-hydroxypropiophenone, 4-hydroxymandelate, 4-hydroxyphenylglycine, 4-hydroxybenzenesulfonic acid, and 4-methyl-, 4-methoxy-, and 4-aminophenol [Moonen 2008]; o-phenanthroline (inactivation) [Moonen 2008]
Ki in Pseudomonas fluorescens: 0.014 mM for 4-hydroxybenzoate (pH 7.0, 25°C) [Moonen 2008]
KM in Pseudomonas fluorescens: 0.037 mM for hydroquinone (pH 7.0, 25°C) [Moonen 2008]
kcat in Pseudomonas fluorescens: 2.1 s-1 for hydroquinone (pH 7.0, 25°C) [Moonen 2008]
Specific activity in Pseudomonas fluorescens: 5.89 µmol/min/mg (pH 7.0, 25°C) [Moonen 2008]
Subunits in Pseudomonas fluorescens: tetramer (2 * 17800, alpha-subunit, + 2 * 38300, beta-subunit) [Moonen 2008]
Molecular weight in Pseudomonas fluorescens: 17800 Da (2 * 17800, alpha-subunit, + 2 * 38300, beta-subunit) [Moonen 2008]; 38300 Da (2 * 17800, alpha-subunit, + 2 * 38300, beta-subunit) [Moonen 2008]; 112000 Da (gel filtration) [Moonen 2008]
pH optimum in Pseudomonas fluorescens: 7-8 [Moonen 2008]
Purification in Pseudomonas fluorescens: ligandation with 4-hydroxybenzoate prevents the enzyme from irreversible inactivation [Moonen 2008]

Protein in Lactococcus lactis: studied in [Mancini 2015]
Natural substrates and products in Lactococcus lactis: 2-methylhydroquinone + O2 -> ? [Mancini 2015]; benzene-1,4-diol + O2 -> (2Z,4E)-4-hydroxy-6-oxohexa-2,4-dienoate [Mancini 2015]; YaiA is a hydroquinone dioxygenase that converts hydroquinone putatively to 4-hydroxymuconic semialdehyde in an oxygen-consuming reaction. Hydroquinone and methylhydroquinone are both substrates of YaiA [Mancini 2015]
Substrates and products in Lactococcus lactis: 2,5-dimethylhydroquinone + O2 -> 2-methylmaleylacetone [Mancini 2015]; 2-methylhydroquinone + O2 -> maleylacetone [Mancini 2015]; 2-methylhydroquinone is a slightly better substrate than unsubstituted hydroquinone [Mancini 2015]
Metals and ions in Lactococcus lactis: copper (copper content is 0.12 atoms per monomer) [Mancini 2015]; Iron (iron content is 0.96 atoms per monomer) [Mancini 2015]
Inhibitors (-) in Lactococcus lactis: 4-hydrobenzoate, the competitive inhibitor of the heterotetrameric HapCD hydroquinone dioxygenase of Pseudomonas fluorescens ACB, stabilizes the enzyme [Mancini 2015]
KM in Lactococcus lactis: 0.2 mM for 2-methylhydroquinone (pH 6.4, 30°C, recombinant enzyme) [Mancini 2015]
Function in Lactococcus lactis: physiological function (the enzyme YaiA plays a key role in alleviating quinone/copper stress. The yahCD-yaiAB operon of Lactococcus lactis IL1403 provides resistance to combined copper/quinone stress. The operon is under the control of CopR, which also regulates expression of the copRZA copper resistance operon as well as other Lactococcus lactis genes. Expression of the yahCD-yaiAB operon is induced by copper but not by quinones. Copper induction of the yahCD-yaiAB operon offers protection to copper/quinone toxicity and can provide a growth advantage to Lactococcus lactis in some environments. Regulation of quinone degradation by CopR thus appears to be a hallmark of Lactococci. The conversion of hydroquinone to 4-hydroxymuconic semialdehyde by the YaiA dioxygenase appears to be too slow for acute detoxification, but probably serves as long-term remedy by degrading the hydroquinone pool, which constitutes a reservoir for the formation of toxic pbenzoquinones by spontaneous oxidation that is greatly accelerated by copper) [Mancini 2015]
Expression in Lactococcus lactis: up-regulated (the the yahCD-yaiAB operon is induced by copper but not by quinones) [Mancini 2015]
Subunits in Lactococcus lactis: x * 43300, SDS-PAGE [Mancini 2015]
pH optimum in Lactococcus lactis: 6.4 (with substrate 2-methylhydroquinone) [Mancini 2015]
Temperature optimum in Lactococcus lactis: 30 °C (assay at) [Mancini 2015]
Stability in Lactococcus lactis: 4-hydrobenzoate, the competitive inhibitor of the heterotetrameric HapCD hydroquinone dioxygenase of Pseudomonas fluorescens ACB, stabilizes the enzyme [Mancini 2015]
Cloning in Lactococcus lactis: gene yaiA, encoded in the the yahCD-yaiAB operon, DNA and amino acid sequence determination and analysis, recombinant expression of N-terminally His6-tagged enzyme in Escherichia coli. YaiA activity could be detected in crude Escherichia coli cytoplasmic extract overexpressing Lactcoccus lactis YaiA from a plasmid [Mancini 2015]
Purification in Lactococcus lactis: recombinant N-terminally His6-tagged enzyme from Escherichia coli by nickel affinity chromatography, tag removal by rTEV protease cleavage, over 95% purity. No enzyme activity can be detected with purified YaiA, even when it is purified in the presence of 4-hydrobenzoate [Mancini 2015]
Names used in Lactococcus lactis: hydroquinone dioxygenase [Mancini 2015]; YaiA [Mancini 2015]

Protein in Cupriavidus necator: studied in [Yin 2010]
Substrates and products in Cupriavidus necator: hydroquinone + O2 -> 4-hydroxymuconic semialdehyde [Yin 2010]; no substrate: hydroxyquinol, catechol, 2-aminophenol,4-aminophenol, protocatechuate, and gentisate [Yin 2010]
Metals and ions in Cupriavidus necator: Iron (preincubation in presence of 0.1 mM Fe2+ and 1 mM Mn2+ increases activity by 10fold) [Yin 2010]; Manganese (preincubation in presence of 0.1 mM Fe2+ and 1 mM Mn2+ increases activity by 10fold) [Yin 2010]
KM in Cupriavidus necator: 0.255 mM for hydroquinone (pH 7.4, temperature not specified in the publication) [Yin 2010]
Specific activity in Cupriavidus necator: 3.1 µmol/min/mg (pH 7.4, temperature not specified in the publication) [Yin 2010]
Subunits in Cupriavidus necator: x * 34000, SDS-PAGE [Yin 2010]
Molecular weight in Cupriavidus necator: 34000 Da (x * 34000, SDS-PAGE) [Yin 2010]
pH optimum in Cupriavidus necator: 7.4-8 [Yin 2010]
pH range in Cupriavidus necator: 7 (20% of maximum activity) [Yin 2010]
Storage in Cupriavidus necator: -20°C, 50% glycerol, 48% residual activity after 30 days [Yin 2010]; -70°C, 50% glycerol, 77% residual activity after 30 days [Yin 2010]; fairly stable for several hours on ice and retains approximately 80% of activity after 72 h [Yin 2010]
Cloning in Cupriavidus necator: expression in Escherichia coli [Yin 2010]
Names used in Cupriavidus necator: mnpC (gen name) [Yin 2010]

Protein in Sphingomonas paucimobilis: linE (Q9WXE6) [Miyauchi 1999]
Substrates and products in Sphingomonas paucimobilis: 2-chlorohydroquinone + O2 -> ? (product: ring cleavage product is an acylchloride, which reacts with water to give maleylacetate) [Miyauchi 1999]; hydroquinone + O2 -> 4-hydroxymuconic acid semialdehyde [Miyauchi 1999]; enzyme cleaves aromatic rings with two hydroxyl groups ar para positions preferably. No substrate: catechol [Miyauchi 1999]
Metals and ions in Sphingomonas paucimobilis: Iron (sequence contains a putative Fe(II)-binding site) [Miyauchi 1999]
Specific activity in Sphingomonas paucimobilis: 0.27 µmol/min/mg (crude extract, substrate hydroquinone, pH 7.0, 37°C) [Miyauchi 1999]; 0.88 µmol/min/mg (crude extract, substrate 2-chlorohydroquinone, pH 7.0, 37°C) [Miyauchi 1999]
Variants in Sphingomonas paucimobilis: E278A (mutation in putative Fe(II)-binding site, complete loss of activity) [Miyauchi 1999]; H162A (mutation in putative Fe(II)-binding site, complete loss of activity) [Miyauchi 1999]; H229A (mutation in putative Fe(II)-binding site, complete loss of activity) [Miyauchi 1999]
Subunits in Sphingomonas paucimobilis: x * 36000, SDS-PAGE [Miyauchi 1999]
Molecular weight in Sphingomonas paucimobilis: 36000 Da (x * 36000, SDS-PAGE) [Miyauchi 1999]
Cloning in Sphingomonas paucimobilis: expression in Escherichia coli [Miyauchi 1999]
Names used in Sphingomonas paucimobilis: LinE [Miyauchi 1999]

Protein in Sphingomonas sp. TTNP3: hqdA (F8TW82), hqdB (F8TW83) (hqdA (F8TW82): small subunit; hqdB (F8TW83): large subunit) [Kolvenbach 2011]; hqdA (F8TW82), hqdB (F8TW83) (alpha and beta subunits) [Ferraroni 2017]
Natural substrates and products in Sphingomonas sp. TTNP3: benzene-1,4-diol + O2 -> (2Z,4E)-4-hydroxy-6-oxohexa-2,4-dienoate [Ferraroni 2017]
Substrates and products in Sphingomonas sp. TTNP3: 2-(1-methyl1-octyl)-hydroquinone + O2 -> ? (less than 2% of the activity with hydroquinone) [Kolvenbach 2011]; 2-chlorohydroquinone + O2 -> ? (29% of the activity with hydroquinone) [Kolvenbach 2011]; 2-ethylhydroquinone + O2 -> ? (83% of the activity with hydroquinone) [Kolvenbach 2011]; 2-hexylhydroquinone + O2 -> ? (less than 2% of the activity with hydroquinone) [Kolvenbach 2011]; enzyme catalyzes the ring fission of hydroquinone to 4-hydroxymuconic semialdehyde and the degradation of chlorinated and several alkylated hydroquinones [Kolvenbach 2011]; methylhydroquinone + O2 -> ? (substrate binding structure, overview) [Ferraroni 2017]; hydroquinone 1,2-dioxygenase, a Fe(II) ring cleaving dioxygenase from Sphingomonas sp. strain TTNP3, oxidizes a wide range of hydroquinones to the corresponding 4-hydroxymuconic semialdehydes [Ferraroni 2017]

References:
[Kolvenbach 2011] Kolvenbach, B.A.; Lenz, M.; Benndorf, D.; Rapp, E.; Fousek, J.; Vlcek, C.; Schaeffer, A.; Gabriel, F.L.; Kohler, H.P.; Corvini, P.F. Purification and characterization of hydroquinone dioxygenase from Sphingomonas sp. strain TTNP3 (2011), AMB Express, 1, 08.
[Xun 1999] Xun, L.; Bohuslavek, J.; Cai, M. Characterization of 2,6-dichloro-p-hydroquinone 1,2-dioxygenase (PcpA) of Sphingomonas chlorophenolica ATCC 39723 (1999), Biochem. Biophys. Res. Commun., 266, 322-325.
[Xu 1999] Xu, L.; Resing, K.; Lawson, S.; Babbitt, P.; Copley, S. Evidence that pcpA encodes 2,6-dichlorohydroquinone dioxygenase, the ring cleavage enzyme required for pentachlorophenol degradation in Sphingomonas chlorophenolica strain ATCC 39723 (1999), Biochemistry, 38, 7659-7669.
[Machonkin 2011] Machonkin, T.E.; Doerner, A.E. Substrate specificity of Sphingobium chlorophenolicum 2,6-dichlorohydroquinone 1,2-dioxygenase (2011), Biochemistry, 50, 8899-8913.
[Zhang 2012] Zhang, S.; Sun, W.; Xu, L.; Zheng, X.; Chu, X.; Tian, J.; Wu, N.; Fan, Y. Identification of the para-nitrophenol catabolic pathway, and characterization of three enzymes involved in the hydroquinone pathway, in Pseudomonas sp. 1-7 (2012), BMC Microbiol., 12, 27.
[Yin 2010] Yin, Y.; Zhou, N.Y. Characterization of MnpC, a hydroquinone dioxygenase likely involved in the meta-nitrophenol degradation by Cupriavidus necator JMP134 (2010), Curr. Microbiol., 61, 471-476.
[Miyauchi 1999] Miyauchi, K.; Adachi, Y.; Nagata, Y.; Takagi, M. Cloning and sequencing of a novel meta-cleavage dioxygenase gene whose product is involved in degradation of gamma-hexachlorocyclohexane in Sphingomonas paucimobilis (1999), J. Bacteriol., 181, 6712-6719.
[Moonen 2008] Moonen, M.J.; Synowsky, S.A.; van den Berg, W.A.; Westphal, A.H.; Heck, A.J.; van den Heuvel, R.H.; Fraaije, M.W.; van Berkel, W.J. Hydroquinone dioxygenase from Pseudomonas fluorescens ACB: a novel member of the family of nonheme-iron(II)-dependent dioxygenases (2008), J. Bacteriol., 190, 5199-5209.
[Machonkin 2010] Machonkin, T.E.; Holland, P.L.; Smith, K.N.; Liberman, J.S.; Dinescu, A.; Cundari, T.R.; Rocks, S.S. Determination of the active site of Sphingobium chlorophenolicum 2,6-dichlorohydroquinone dioxygenase (PcpA) (2010), J. Biol. Inorg. Chem., 15, 291-301.
[Ferraroni 2017] Ferraroni, M.; Da Vela, S.; Kolvenbach, B.A.; Corvini, P.F.; Scozzafava, A. The crystal structures of native hydroquinone 1,2-dioxygenase from Sphingomonas sp. TTNP3 and of substrate and inhibitor complexes (2017), Biochim. Biophys. Acta, 1865, 520-530 .
[Liu 2015] Liu, S.; Su, T.; Zhang, C.; Zhang, W.M.; Zhu, D.; Su, J.; Wei, T.; Wang, K.; Huang, Y.; Guo, L.; Xu, S.; Zhou, N.Y.; Gu, L. Crystal structure of PnpCD, a two-subunit hydroquinone 1,2-dioxygenase, reveals a novel structural class of Fe2+-dependent dioxygenases (2015), J. Biol. Chem., 290, 24547-24560 .
[Mancini 2015] Mancini, S.; Abicht, H.K.; Gonskikh, Y.; Solioz, M. A copper-induced quinone degradation pathway provides protection against combined copper/quinone stress in Lactococcus lactis IL1403 (2015), Mol. Microbiol., 95, 645-659 .